# RPS6KA3

Organism: Mus musculus
Source: iPTMnet
Note: the organism is that of the substrates

Substrates (phosphorylation sites) (4):
- Fos (Fos proto-oncogene, AP-1 transcription factor subunit): S362 (UniProt); PMID 12134156
- Gsk3b (glycogen synthase kinase 3 beta): S9 (UniProt); PMID 22057101
- Creb1 (cAMP responsive element binding protein 1): S119 (UniProt); PMID 11970866
- Atf4 (activating transcription factor 4): S251 (UniProt); PMID 15109498
